gallium arsenide
Mus musculus, Comparative Toxicogenomics Database, MeSH C043055

Gallium arsenide results in increased expression of mRNA:
- Ccl1, Ccl3, Ccl4, Ccl5, Cxcl1, Ifng, Il10, Il12a, Il12b, Il18, Il6, Mif, Tnf (PMID 14560044)
- Ctsb, Ctsl (PMID 12583989)

Gallium arsenide results in increased secretion of protein:
- Ccl2, Il18, Il1b, Tnf (PMID 14560044)

Gallium arsenide results in increased cleavage of protein:
- Cd74 (PMID 12583989)

Gallium arsenide results in increased activity of protein:
- Ctsb (PMID 12583989)

Gallium arsenide results in decreased expression of mRNA:
- Lta (PMID 14560044)

Interactions in context:
- gallium arsenide results in increased expression of and results in increased activity of CTSL protein (PMID 12583989)
